Eif4enif1: innate immunity interactions
Curated in InnateDB. Organism: Mus musculus.

Eif4enif1 interacts with Eif4e (physical association). affinity chromatography technology, embryonic fibroblast cell line, PMID 17689282
Eif4enif1 interacts with Irf8 (physical association; Eif4enif1 dna). chromatin immunoprecipitation array, macrophage, ascites, PMID 21731497
Eif4enif1 interacts with Tal1 (physical association; Eif4enif1 dna). chromatin immunoprecipitation assay, hematopoietic progenitor cell, hematopoietic cell line, PMID 19346495
Zfp322a interacts with Eif4enif1 (physical association; Eif4enif1 dna). chromatin immunoprecipitation array, embryonic stem cell line, PMID 24552459